AhR activation leading to liver fibrosis
Homo sapiens pathway, WikiPathways WP5751
Classified as: liver disease pathway; hepatic stellate cell

Molecular Adverse Outcome Pathway for AOP 494, "AhR activation leading to liver fibrosis ". Key Event nodes and the relationships between them are from AOP-Wiki RDF 97191db (2026-08-01); the green pathway nodes are the molecular pathways mapped to each Key Event and approved in the molAOP Builder (snapshot 2026-08-13).

Steps of the pathway:
- KE18: Activation, AhR is linked to [Aryl hydrocarbon receptor pathway]
- KE18: Activation, AhR -> KE459: Increase, Liver steatosis
- KE459: Increase, Liver steatosis is linked to [Fatty acid beta-oxidation]
- KE459: Increase, Liver steatosis is linked to [Lipid metabolism pathway]
- KE459: Increase, Liver steatosis is linked to [Fatty acid transporters]
- KE459: Increase, Liver steatosis is linked to [Fatty acid and lipoprotein transport in hepatocytes]
- KE459: Increase, Liver steatosis -> KE55: Increase, Cell injury/death
- KE55: Increase, Cell injury/death is linked to [Apoptosis modulation and signaling]
- KE55: Increase, Cell injury/death is linked to [Nanomaterial induced apoptosis]
- KE55: Increase, Cell injury/death is linked to [Apoptosis]
- KE55: Increase, Cell injury/death -> KE265: Increase, Hepatic stellate cell activation
- KE265: Increase, Hepatic stellate cell activation is linked to [TGF-beta receptor signaling]
- KE265: Increase, Hepatic stellate cell activation -> KE1501: Increase, Extracellular matrix deposition
- KE1501: Increase, Extracellular matrix deposition is linked to [Matrix metalloproteinases]
- KE1501: Increase, Extracellular matrix deposition is linked to [Metabolic pathways of fibroblasts]
- KE1501: Increase, Extracellular matrix deposition is linked to [TGF-beta receptor signaling]
- KE1501: Increase, Extracellular matrix deposition -> KE344: Increase, Liver fibrosis
- KE344: Increase, Liver fibrosis is linked to [Type I collagen synthesis in the context of osteogenesis imperfecta]

Linked pathways: Type I collagen synthesis in the context of osteogenesis imperfecta; Metabolic pathways of fibroblasts; Lipid metabolism pathway; Apoptosis modulation and signaling; Fatty acid transporters; Nanomaterial induced apoptosis; TGF-beta receptor signaling; Fatty acid beta-oxidation; Fatty acid and lipoprotein transport in hepatocytes; Apoptosis; Matrix metalloproteinases; Aryl hydrocarbon receptor pathway
Notes on components:
- [Type I collagen synthesis in the context of osteogenesis imperfecta]: molAOP Builder mapping: medium confidence, causative connection; assessment relationship=causative, basis=known, specificity=includes, coverage=minor; approved 2026-07-29T16:51:24.930753
- [Metabolic pathways of fibroblasts]: molAOP Builder mapping: low confidence, other connection; assessment relationship=bidirectional, basis=likely, specificity=includes, coverage=minor; approved 2026-08-13T12:11:39.101173
- [Lipid metabolism pathway]: molAOP Builder mapping: high confidence, other connection; assessment relationship=None, basis=None, specificity=None, coverage=None; approved 2026-04-12T16:58:26.778742
- [Apoptosis modulation and signaling]: molAOP Builder mapping: high confidence, responsive connection; assessment relationship=responsive, basis=known, specificity=includes, coverage=keysteps; approved 2026-07-29T16:51:24.932844
- [Fatty acid transporters]: molAOP Builder mapping: medium confidence, undefined connection; assessment relationship=None, basis=None, specificity=None, coverage=None; approved 2026-04-12T16:58:33.573911
- [Nanomaterial induced apoptosis]: molAOP Builder mapping: high confidence, other connection; assessment relationship=None, basis=None, specificity=None, coverage=None; approved 2026-01-13T13:14:59
- [TGF-beta receptor signaling]: molAOP Builder mapping: high confidence, causative connection; assessment relationship=None, basis=None, specificity=None, coverage=None; approved 2026-07-29T17:45:02.447433
- [TGF-beta receptor signaling]: molAOP Builder mapping: high confidence, undefined connection; assessment relationship=None, basis=None, specificity=None, coverage=None; approved 2026-07-29T17:45:00.692033
- [Fatty acid beta-oxidation]: molAOP Builder mapping: medium confidence, undefined connection; assessment relationship=None, basis=None, specificity=None, coverage=None; approved 2026-04-12T16:58:52.473186
- [Fatty acid and lipoprotein transport in hepatocytes]: molAOP Builder mapping: medium confidence, causative connection; assessment relationship=causative, basis=likely, specificity=includes, coverage=keysteps; approved 2026-07-29T16:50:50.246329
- [Apoptosis]: molAOP Builder mapping: high confidence, causative connection; assessment relationship=None, basis=None, specificity=None, coverage=None; approved 2026-03-04T15:40:06.892136
- [Matrix metalloproteinases]: molAOP Builder mapping: medium confidence, other connection; assessment relationship=bidirectional, basis=possible, specificity=includes, coverage=minor; approved 2026-07-29T16:46:54.162177
- [Aryl hydrocarbon receptor pathway]: molAOP Builder mapping: high confidence, causative connection; assessment relationship=None, basis=None, specificity=None, coverage=None; approved 2026-04-12T16:58:05.530964
References:
- Martens M et al. (2022) Providing Adverse Outcome Pathways from the AOP-Wiki in a Semantic Web Format to Increase Usability and Accessibility of the Content Appl In Vitro Toxicol. PMID 35388368
- Martens M et al. (2018) Introducing WikiPathways as a Data-Source to Support Adverse Outcome Pathways for Regulatory Risk Assessment of Chemicals and Nanomaterials Front Genet. PMID 30622555